Organism: Drosophila erecta (Fruit fly)

Member: Molybdopterin synthase sulfur carrier subunit, gene Mocs2A, UniProt B3P6R4
  Location: Cytoplasm
  Function: Acts as a sulfur carrier required for molybdopterin biosynthesis. Component of the molybdopterin synthase complex that catalyzes the conversion of precursor Z into molybdopterin by mediating the incorporation of 2 sulfur atoms into precursor Z to generate a dithiolene group. In the complex, serves as sulfur donor by being thiocarboxylated (-COSH) at its C-terminus by MOCS3. After interaction with Mocs2B, the sulfur is then transferred to precursor Z to form molybdopterin.
  Evidence for the pathway: by sequence model
Member: Molybdopterin synthase catalytic subunit, gene Mocs2B, UniProt B3P6R5, EC 2.8.1.12
  2 [molybdopterin-synthase sulfur-carrier protein]-C-terminal-Gly-aminoethanethioate + cyclic pyranopterin phosphate + H2O = molybdopterin + 2 [molybdopterin-synthase sulfur-carrier protein]-C-terminal Gly-Gly + 2 H(+) [RHEA:26333]
  Location: Cytoplasm
  Evidence for the pathway: by sequence model
Member: Molybdenum cofactor sulfurase, gene mal, UniProt B3NY19, EC 2.8.1.9
  Mo-molybdopterin + L-cysteine + AH2 = thio-Mo-molybdopterin + L-alanine + A + H2O [RHEA:42636]
  Cofactors: pyridoxal 5'-phosphate
  Evidence for the pathway: by similarity

Pathway: molybdopterin biosynthesis (cofactor biosynthesis) in Drosophila erecta (Fruit fly).
